Relations of Homo sapiens SGK2 in HumanCyc, through Pathway Commons
The pairs below are inferred automatically from reactions and complexes. Any citations are for those, not for the pair itself.

SGK2 catalyses a step that follows the step catalysed by OGA [PMID 11788610].